Relations of Homo sapiens ASS1P10 in Comparative Toxicogenomics Database, through Pathway Commons

ASS1P10 is affected by cadmium dichloride [PMID 26472689].